One subsystem of iCW773R, a genome-scale metabolic model of Corynebacterium glutamicum ATCC 13032: 6 reactions and 2 genes.
The model file names no subsystems; reactions are grouped by the subsystem or pathway that their identifiers have in BiGG, VMH, KEGG or MetaCyc, so a group may be only a fragment of its pathway.

reaction | equation | compartment | EC | gene rule | PMID
copper transport out via proton antiport | Cu+ [cytosol] + H+ [extracellular space] -> Cu+ [extracellular space] + H+ [cytosol] | several | - | CGL_RS14755 [Cgl2962] | -
deoxyadenosine transport via diffusion | Deoxyadenosine [extracellular space] <-> Deoxyadenosine [cytosol] | several | - | - | -
deoxycytidine transport via diffusion | Deoxycytidine [extracellular space] <-> Deoxycytidine [cytosol] | several | - | - | -
deoxyuridine transport via diffusion | Deoxyuridine [extracellular space] <-> Deoxyuridine [cytosol] | several | - | - | -
ferric 2,3-dihydroxybenzoylserine transport via ton system (extracellular) | ferric 2,3-dihydroxybenzoylserine [cytosol] + H+ [extracellular space] -> ferric 2,3-dihydroxybenzoylserine [extracellular space] + H+ [cytosol] | several | - | CGL_RS00375 [Cgl0068] | -
protoheme transport irreversible out via diffusion | Protoheme [cytosol] -> Protoheme [extracellular space] | several | - | - | -

Genes: CGL_RS14755, CGL_RS00375

Subsystem: Transport, Outer Membrane